E3 ubiquitin ligase: TRIM29 (tripartite motif containing 29)
Species: Homo sapiens
Database: UbiBrowser, known E3 ligase substrates
Description: E3 family: RING

Substrates (2):
- IKBKG (inhibitor of nuclear factor kappa B kinase regulatory subunit gamma): Immunoblot analysis of Lys48 (K48)-linked or K63-linked ubiquitination further demonstrated that TRIM29 induced the ubiquitination of NEMO by K48-mediated linkage; PMID 27695001
- STING1 (stimulator of interferon response cGAMP interactor 1): Furthermore, we identify that TRIM29 targets STING for K48 ubiquitination and degradation; PMID 29581886
